Automatic matches of the figure's words to Homo sapiens gene names (unchecked): CYP17A1, HSD17B1, HSD17B2, HSD3B2, CYP11A1, SRD5A1, HSD17B3, RDH5, AKR1C2

Caption: Human steroidogenesis pathway [,,,,,,].
Paper: Preclinical and Clinical Research Models of Prostate Cancer: A Brief Overview. Debasish Basak, et al. Life (Basel). 2022 Oct;12(10):1607. PMC9605520, F3
Pathway figure: Preclinical and Clinical Research Models of Prostate Cancer: A Brief Overview
